MNXR122272: molybdopterin synthase

Reaction: 2 a small subunit of molybdopterin synthase (MNXM1089780) + molybdopterin (MNXM1365590) = cyclic pyranopterin phosphate (MNXM1107741) + 2 a thiocarboxylated [small subunit of molybdopterin synthase] (MNXM13032) + H2O (WATER)
Not balanced or not checked.
Compounds:
- a small subunit of molybdopterin synthase (MNXM1089780; metacycM:MPT-Synthase-small-subunits), C4H6N2O3*, charge -1, SMILES [*]NCC(=O)NCC(=O)[O-]
- molybdopterin (MNXM1365590; chebi:58698), C10H11N5O6PS2, charge -3, SMILES NC1=NC2=C(N[C@H]3C(S)=C([S-])[C@@H](COP(=O)([O-])[O-])O[C@H]3N2)C(=O)N1
- cyclic pyranopterin phosphate (MNXM1107741; metacycM:PRECURSOR-Z), C10H11N5O7P, charge -1, SMILES NC1=NC2=C(N[C@H]3C(=O)C4OP(=O)([O-])OCC4O[C@H]3N2)C(=O)N1
- a thiocarboxylated [small subunit of molybdopterin synthase] (MNXM13032; metacycM:Thiocarboxylated-MPT-synthases), C4H7N2O2S*, charge 0, SMILES [*]NCC(=O)NCC(=O)S
- H2O (WATER; mnx:WATER), H2O, charge 0, SMILES [H]O[H]
EC numbers: 2.8.1.12 (molybdopterin synthase)

The same reaction in each source database:
- MetaCyc RXN-8342: cyclic pyranopterin phosphate + 2 a thiocarboxylated [small subunit of molybdopterin synthase] + H2O => molybdopterin + 2 a small subunit of molybdopterin synthase + 4 H+
